# SLC1A1 mutation
KEGG variant 6505v1, Homo sapiens
Type: Loss of function
Gene: SLC1A1  excitatory amino acid transporter 3

## Variations
- mutations; OmimVar: 133550

## Networks
- Neuroactive ligand signaling (nt06544)

## Diseases
- Schizophrenia (H01649)

## References
- Myles-Worsley M et al. Deletion at the SLC1A1 glutamate transporter gene co-segregates with schizophrenia and bipolar schizoaffective disorder in a 5-generation family. Am J Med Genet B Neuropsychiatr Genet 162B:87-95 (2013) PMID:23341099
